Estradiol
Chlorocebus aethiops, Comparative Toxicogenomics Database, MeSH D004958

Estradiol results in increased expression of protein:
- PGR (PMID 21536273)

Interactions in context:
- bisphenol A inhibits the reaction [Estradiol results in increased expression of PGR protein] (PMID 21536273)
